SLP-76-PLC-gamma-1-VAV complex, alpha-TCR stimulated

Organism: Homo sapiens

Subunits:
Lymphocyte cytosolic protein 2 (LCP2, UniProt Q13094)
1-phosphatidylinositol 4,5-bisphosphate phosphodiesterase gamma-1 (PLCG1, UniProt P19174), EC 3.1.4.11. Mediates the production of the second messenger molecules diacylglycerol (DAG) and inositol 1,4,5-trisphosphate (IP3). Plays an important role in the regulation of intracellular signaling cascades. Becomes activated in response to ligand-mediated activation of receptor-type tyrosine kinases, such as PDGFRA, PDGFRB, FGFR1, FGFR2, FGFR3 and FGFR4. Plays a role in actin reorganization and cell migration.
Proto-oncogene vav (VAV1, UniProt P15498). Couples tyrosine kinase signals with the activation of the Rho/Rac GTPases, thus leading to cell differentiation and/or proliferation.